EC 2.3.2.24: (E3-independent) E2 ubiquitin-conjugating enzyme (BRENDA) (part 1 of 2)
Reaction: S-monoubiquitinyl-[(E3-independent) E2 ubiquitin-conjugating E2 enzyme]-L-cysteine + [acceptor protein]-L-lysine = [(E3-independent) E2 ubiquitin-conjugating enzyme]-L-cysteine + N6-monoubiquitinyl-[acceptor protein]-L-lysine
Class: Transferases > Acyltransferases > Aminoacyltransferases
Synonyms: arsenite-sensitive E2, biquitin carrier protein D4, biquitin-conjugating enzyme E2 T, CDC34, CLF_100482, E2 ubiquitin-conjugating enzyme, E2230K, HIP2, N-terminus-conjugating E2, UB carrier protein (E2), Ubc1, Ubc3, UbcH10, UBE2A, UBE2B, UBE2C, UBE2D1, UBE2D2, UBE2D3, UBE2D4, UBE2E1, UBE2E2, UBE2E3, UBE2G1, UBE2G2, UBE2H, UBE2K, UBE2L3, UBE2N, UBE2Q2, UBE2R1, UBE2R2, UBE2S, UBE2T, UBE2V1, UBE2V2, UBE2W, ubiquitin carrier protein A, ubiquitin carrier protein B, ubiquitin carrier protein C, ubiquitin carrier protein D1, ubiquitin carrier protein D2, ubiquitin carrier protein D3, Ubiquitin carrier protein E1, ubiquitin carrier protein E2, ubiquitin carrier protein E3, Ubiquitin carrier protein G1, Ubiquitin carrier protein G2, ubiquitin carrier protein H, Ubiquitin carrier protein L3, ubiquitin carrier protein N, Ubiquitin carrier protein Q2, ubiquitin carrier protein R2, ubiquitin carrier protein S, ubiquitin carrier protein T, ubiquitin carrier protein W, ubiquitin-conjugating enzyme E2 A, ubiquitin-conjugating enzyme E2 B, ubiquitin-conjugating enzyme E2 C, ubiquitin-conjugating enzyme E2 D1, ubiquitin-conjugating enzyme E2 D2, ubiquitin-conjugating enzyme E2 D3, ubiquitin-conjugating enzyme E2 D4, ubiquitin-conjugating enzyme E2 E1, ubiquitin-conjugating enzyme E2 E2, ubiquitin-conjugating enzyme E2 E3, ubiquitin-conjugating enzyme E2 G1, ubiquitin-conjugating enzyme E2 G2, ubiquitin-conjugating enzyme E2 H, ubiquitin-conjugating enzyme E2 K, ubiquitin-conjugating enzyme E2 L3, ubiquitin-conjugating enzyme E2 N, Ubiquitin-conjugating enzyme E2 Q2, ubiquitin-conjugating enzyme E2 R1, ubiquitin-conjugating enzyme E2 R2, ubiquitin-conjugating enzyme E2 S, ubiquitin-conjugating enzyme E2 variant 1, ubiquitin-conjugating enzyme E2 variant 2, ubiquitin-conjugating enzyme E2 W, ubiquitin-conjugating enzyme E2-25 kDa, ubiquitin-conjugating enzyme E2-CDC34
MetaCyc pathways: protein ubiquitination

Protein:
- Oryctolagus cuniculus, Homo sapiens, Saccharomyces cerevisiae [Klemperer 1989, Hoeller 2007, Pickart 1985, Haas 1988, Pitluk 1995]
- Q5USN4; Clonorchis sinensis [Song 2004]
- UBC1 (P21734); Saccharomyces cerevisiae [Cook 2015]
- UBE2C (O00762), CDC34 (P49427), UBE2A (P49459), UBE2D1 (P51668), UBE2E1 (P51965), UBE2G2 (P60604), UBE2D3 (P61077), UBE2K (P61086), UBE2N (P61088), UBE2G1 (P62253), UBE2H (P62256), UBE2D2 (P62837), UBE2B (P63146), UBE2L3 (P68036), UBE2V1 (Q13404), UBE2V2 (Q15819), UBE2S (Q16763), UBE2R2 (Q712K3), UBE2Q2 (Q8WVN8), UBE2E3 (Q969T4), UBE2W (Q96B02), UBE2E2 (Q96LR5), UBE2T (Q9NPD8), UBE2D4 (Q9Y2X8); Homo sapiens [David 2010]
- UBE2C (O00762), UBE2G2 (P60604), UBE2K (P61086); Homo sapiens [Shin 2011]
- UBE2K (P61086); Homo sapiens [Cook 2015]
- UBE2O (Q9C0C9); Homo sapiens [Ullah 2019, Chen 2018, Lim 2016]

Reaction and mechanism:
- [E1 ubiquitin-activating enzyme]-S-ubiquitinyl-L-cysteine + [acceptor protein]-L-lysine = [E1 ubiquitin-activating enzyme]-L-cysteine + [acceptor protein]-N6-monoubiquitinyl-L-lysine (E2 enzymes autoubiquitinate both their active sites cysteine and lysine residues, the latter described for this enzyme. E2 enzymes catalyze polyubiquitin formation with a specific lysine preference or a limited subset of lysine residues of ubiquitin. Accepts ubiquitin from the E1 complex and catalyzes its covalent attachment to other proteins. In vitro catalyzes Lys11, as well as Lys48-linked polyubiquitination); Homo sapiens [David 2010]
- [E1 ubiquitin-activating enzyme]-S-ubiquitinyl-L-cysteine + [acceptor protein]-L-lysine = [E1 ubiquitin-activating enzyme]-L-cysteine + [acceptor protein]-N6-monoubiquitinyl-L-lysine (E2 enzymes autoubiquitinate both their active sites cysteine and lysine residues, the latter described for this enzyme. E2 enzymes catalyze polyubiquitin formation with a specific lysine preference or a limited subset of lysine residues of ubiquitin. Accepts ubiquitin from the E1 complex and catalyzes its covalent attachment to other proteins. In vitro catalyzes Lys48-linked polyubiquitination); Homo sapiens [David 2010]
- [E1 ubiquitin-activating enzyme]-S-ubiquitinyl-L-cysteine + [acceptor protein]-L-lysine = [E1 ubiquitin-activating enzyme]-L-cysteine + [acceptor protein]-N6-monoubiquitinyl-L-lysine (E2 enzymes autoubiquitinate both their active sites cysteine and lysine residues, the latter described for this enzyme. E2 enzymes catalyze polyubiquitin formation with a specific lysine preference or a limited subset of lysine residues of ubiquitin. Polyubiquination occurs through all seven lysines of ubiquitin, with Lys11 as common as those of Lys48. Accepts ubiquitin from the E1 complex and catalyzes its covalent attachment to other proteins); Homo sapiens [David 2010]
- [E1 ubiquitin-activating enzyme]-S-ubiquitinyl-L-cysteine + [acceptor protein]-L-lysine = [E1 ubiquitin-activating enzyme]-L-cysteine + [acceptor protein]-N6-monoubiquitinyl-L-lysine (E2 enzymes autoubiquitinate both their active sites cysteine and lysine residues, the latter described for this enzyme. E2 enzymes catalyze polyubiquitin formation with a specific lysine preference or a limited subset of lysine residues of ubiquitin. The UBE2V1-UBE2N heterodimer catalyzes the synthesis of non-canonical polyubiquitin chains that are linked through Lys63); Homo sapiens [David 2010]
- [E1 ubiquitin-activating enzyme]-S-ubiquitinyl-L-cysteine + [acceptor protein]-L-lysine = [E1 ubiquitin-activating enzyme]-L-cysteine + [acceptor protein]-N6-monoubiquitinyl-L-lysine (E2 enzymes autoubiquitinate both their active sites cysteine and lysine residues, the latter described for this enzyme. E2 enzymes catalyze polyubiquitin formation with a specific lysine preference or a limited subset of lysine residues of ubiquitin. The UBE2V2/UBE2N heterodimer catalyzes the synthesis of non-canonical poly-ubiquitin chains that are linked through Lys63. This type of poly-ubiquitination does not lead to protein degradation by the proteasome); Homo sapiens [David 2010]
- [E1 ubiquitin-activating enzyme]-S-ubiquitinyl-L-cysteine + [acceptor protein]-L-lysine = [E1 ubiquitin-activating enzyme]-L-cysteine + [acceptor protein]-N6-monoubiquitinyl-L-lysine (E2 enzymes autoubiquitinate both their active sites cysteine and lysine residues. Accepts ubiquitin from the E1 complex and catalyzes its covalent attachment to other proteins. In vitro catalyzes Lys11-and Lys48-, as well as Lys63-linked polyubiquitination.); Homo sapiens [David 2010]
- [E1 ubiquitin-activating enzyme]-S-ubiquitinyl-L-cysteine + [acceptor protein]-L-lysine = [E1 ubiquitin-activating enzyme]-L-cysteine + [acceptor protein]-N6-monoubiquitinyl-L-lysine (E2 enzymes autoubiquitinate both their active sites cysteine and lysine residues. E2 enzymes catalyze polyubiquitin formation with a specific lysine preference or a limited subset of lysine residues of ubiquitin. Accepts ubiquitin from the E1 complex and catalyzes its covalent attachment to other proteins. Catalyzes Lys11-linked polyubiquitination. In vitro able to promote polyubiquitination using all 7 ubiquitin Lys residues, except Lys48-linked polyubiquitination); Homo sapiens [David 2010]
- [E1 ubiquitin-activating enzyme]-S-ubiquitinyl-L-cysteine + [acceptor protein]-L-lysine = [E1 ubiquitin-activating enzyme]-L-cysteine + [acceptor protein]-N6-monoubiquitinyl-L-lysine (E2 enzymes autoubiquitinate both their active sites cysteine and lysine residues. E2 enzymes catalyze polyubiquitin formation with a specific lysine preference or a limited subset of lysine residues of ubiquitin. Accepts ubiquitin from the E1 complex and catalyzes its covalent attachment to other proteins. Catalyzes monoubiquitination. In vitro able to promote polyubiquitination using all 7 ubiquitin Lys residues, but may prefer Lys11-, Lys27-, Lys48-, and Lys-63-linked polyubiquitination); Homo sapiens [David 2010]
- [E1 ubiquitin-activating enzyme]-S-ubiquitinyl-L-cysteine + [acceptor protein]-L-lysine = [E1 ubiquitin-activating enzyme]-L-cysteine + [acceptor protein]-N6-monoubiquitinyl-L-lysine (E2 enzymes autoubiquitinate both their active sites cysteine and lysine residues. E2 enzymes catalyze polyubiquitin formation with a specific lysine preference or a limited subset of lysine residues of ubiquitin. Accepts ubiquitin from the E1 complex and catalyzes its covalent attachment to other proteins. Catalyzes monoubiquitination. In vitro catalyzes Lys11-linked polyubiquitination); Homo sapiens [David 2010]
- [E1 ubiquitin-activating enzyme]-S-ubiquitinyl-L-cysteine + [acceptor protein]-L-lysine = [E1 ubiquitin-activating enzyme]-L-cysteine + [acceptor protein]-N6-monoubiquitinyl-L-lysine (E2 enzymes autoubiquitinate both their active sites cysteine and lysine residues. E2 enzymes catalyze polyubiquitin formation with a specific lysine preference or a limited subset of lysine residues of ubiquitin. Accepts ubiquitin from the E1 complex and catalyzes its covalent attachment to other proteins. In vitro catalyzes Lys11- and Lys48-linked polyubiquitination); Homo sapiens [David 2010]
- [E1 ubiquitin-activating enzyme]-S-ubiquitinyl-L-cysteine + [acceptor protein]-L-lysine = [E1 ubiquitin-activating enzyme]-L-cysteine + [acceptor protein]-N6-monoubiquitinyl-L-lysine (E2 enzymes autoubiquitinate both their active sites cysteine and lysine residues. E2 enzymes catalyze polyubiquitin formation with a specific lysine preference or a limited subset of lysine residues of ubiquitin. Accepts ubiquitin from the E1 complex and catalyzes its covalent attachment to other proteins. In vitro catalyzes Lys11-, as well as Lys48- and Lys63-linked polyubiquitination); Homo sapiens [David 2010]
- [E1 ubiquitin-activating enzyme]-S-ubiquitinyl-L-cysteine + [acceptor protein]-L-lysine = [E1 ubiquitin-activating enzyme]-L-cysteine + [acceptor protein]-N6-monoubiquitinyl-L-lysine (E2 enzymes autoubiquitinate both their active sites cysteine and lysine residues. E2 enzymes catalyze polyubiquitin formation with a specific lysine preference or a limited subset of lysine residues of ubiquitin. Accepts ubiquitin from the E1 complex and catalyzes its covalent attachment to other proteins. In vitro catalyzes Lys11-linked polyubiquitination); Homo sapiens [David 2010]
- [E1 ubiquitin-activating enzyme]-S-ubiquitinyl-L-cysteine + [acceptor protein]-L-lysine = [E1 ubiquitin-activating enzyme]-L-cysteine + [acceptor protein]-N6-monoubiquitinyl-L-lysine (E2 enzymes autoubiquitinate both their active sites cysteine and lysine residues. E2 enzymes catalyze polyubiquitin formation with a specific lysine preference or a limited subset of lysine residues of ubiquitin. Accepts ubiquitin from the E1 complex and catalyzes its covalent attachment to other proteins. In vitro catalyzes Lys48-linked polyubiquitination); Homo sapiens [David 2010]
- [E1 ubiquitin-activating enzyme]-S-ubiquitinyl-L-cysteine + [acceptor protein]-L-lysine = [E1 ubiquitin-activating enzyme]-L-cysteine + [acceptor protein]-N6-monoubiquitinyl-L-lysine (E2 enzymes autoubiquitinate both their active sites cysteine and lysine residues. E2 enzymes catalyze polyubiquitin formation with a specific lysine preference or a limited subset of lysine residues of ubiquitin. Accepts ubiquitin from the E1 complex and catalyzes its covalent attachment to other proteins. In vitro catalyzes monoubiquitination and Lys48-linked polyubiquitination); Homo sapiens [David 2010]
- [E1 ubiquitin-activating enzyme]-S-ubiquitinyl-L-cysteine + [acceptor protein]-L-lysine = [E1 ubiquitin-activating enzyme]-L-cysteine + [acceptor protein]-N6-monoubiquitinyl-L-lysine (E2 enzymes autoubiquitinate both their active sites cysteine and lysine residues. E2 enzymes catalyze polyubiquitin formation with a specific lysine preference or a limited subset of lysine residues of ubiquitin. Accepts ubiquitin from the E1 complex and catalyzes its covalent attachment to other proteins. In vitro, in the presence or in the absence of BRCA1-BARD1 E3 ubiquitin-protein ligase complex, catalyzes the synthesis of Lys48-linked polyubiquitin chains. Does not transfer ubiquitin directly to but elongates monoubiquitinated substrate protein); Homo sapiens [David 2010]
- [E1 ubiquitin-activating enzyme]-S-ubiquitinyl-L-cysteine + [acceptor protein]-L-lysine = [E1 ubiquitin-activating enzyme]-L-cysteine + [acceptor protein]-N6-monoubiquitinyl-L-lysine (E2 enzymes autoubiquitinate both their active sites cysteine and lysine residues. E2 enzymes catalyze polyubiquitin formation with a specific lysine preference or a limited subset of lysine residues of ubiquitin. Polyubiquination occurs through all seven lysines of ubiquitin, with Lys11 as common as those of Lys48); Homo sapiens [David 2010]
- [E1 ubiquitin-activating enzyme]-S-ubiquitinyl-L-cysteine + [acceptor protein]-L-lysine = [E1 ubiquitin-activating enzyme]-L-cysteine + [acceptor protein]-N6-monoubiquitinyl-L-lysine (E2 enzymes autoubiquitinate both their active sites cysteine and lysine residues. E2 enzymes catalyze polyubiquitin formation with a specific lysine preference or a limited subset of lysine residues of ubiquitin. Polyubiquination occurs through all seven lysines of ubiquitin, with Lys11 as common as those of Lys48. Accepts ubiquitin from the E1 complex and catalyzes its covalent attachment to other proteins); Homo sapiens [David 2010]
- [E1 ubiquitin-activating enzyme]-S-ubiquitinyl-L-cysteine + [acceptor protein]-L-lysine = [E1 ubiquitin-activating enzyme]-L-cysteine + [acceptor protein]-N6-monoubiquitinyl-L-lysine (E2 enzymes autoubiquitinate both their active sites cysteine and lysine residues. E2 enzymes catalyze polyubiquitin formation with a specific lysine preference or a limited subset of lysine residues of ubiquitin. Polyubiquination occurs through all seven lysines of ubiquitin. Accepts ubiquitin from the E1 complex and catalyzes its covalent attachment to other proteins. In vitro catalyzes Lys11- and Lys48-, as well as Lys63-linked polyubiquitination); Homo sapiens [David 2010]
- [E1 ubiquitin-activating enzyme]-S-ubiquitinyl-L-cysteine + [acceptor protein]-L-lysine = [E1 ubiquitin-activating enzyme]-L-cysteine + [acceptor protein]-N6-monoubiquitinyl-L-lysine (E2 enzymes autoubiquitinate both their active sites cysteine and lysine residues. E2 enzymes catalyze polyubiquitin formation with a specific lysine preference or a limited subset of lysine residues of ubiquitin. Polyubiquination occurs through all seven lysines of ubiquitinAccepts ubiquitin from the E1 complex and catalyzes its covalent attachment to other proteins. In vitro catalyzes Lys48-linked polyubiquitination); Homo sapiens [David 2010]
- [E1 ubiquitin-activating enzyme]-S-ubiquitinyl-L-cysteine + [acceptor protein]-L-lysine = [E1 ubiquitin-activating enzyme]-L-cysteine + [acceptor protein]-N6-monoubiquitinyl-L-lysine (E2 enzymes autoubiquitinate both their active sites cysteine and lysine residues. E2 enzymes catalyze polyubiquitin formation with a specific lysine preference or a limited subset of lysine residues of ubiquitin. The UBE2V1-UBE2N and UBE2V2-UBE2N heterodimers catalyze the synthesis of non-canonical Lys63-linked polyubiquitin chains. This type of polyubiquitination does not lead to protein degradation by the proteasome); Homo sapiens [David 2010]
- [E1 ubiquitin-activating enzyme]-S-ubiquitinyl-L-cysteine + [acceptor protein]-L-lysine = [E1 ubiquitin-activating enzyme]-L-cysteine + [acceptor protein]-N6-monoubiquitinyl-L-lysine (the enzyme forms a labile ubiquitin adduct in the presence of E1, ubiquitin, and MgATP and catalyzes the conjugation of ubiquitin to protein substrates, independent of E3); Oryctolagus cuniculus [Klemperer 1989]

Natural substrates and products:
- [E1 ubiquitin-activating enzyme]-S-ubiquitinyl-L-cysteine + [acceptor protein]-L-lysine -> [E1 ubiquitin-activating enzyme]-L-cysteine + [acceptor protein]-N6-monoubiquitinyl-L-lysine; Homo sapiens [Ullah 2019, Lim 2016]
- [E1 ubiquitin-activating enzyme]-S-ubiquitinyl-L-cysteine + [AMPKalpha2]-L-lysine48 -> [E1 ubiquitin-activating enzyme]-L-cysteine + [AMPKalpha2]-N6-monoubiquitinyl-L-lysine48; Homo sapiens [Ullah 2019]
- [E1 ubiquitin-activating enzyme]-S-ubiquitinyl-L-cysteine + [BAP1]-L-lysine -> [E1 ubiquitin-activating enzyme]-L-cysteine + [BAP1]-N6-monoubiquitinyl-L-lysine (UBE2O promotes multi-monoubiquitination on BAP1. The ubiquitination of BAP1 requires both the N-terminal CR1-CR2 domain and the C-terminal UBC domain of UBE2O. The absence of either domain completely abolishes BAP1 ubiquitination); Homo sapiens [Ullah 2019]
- [E1 ubiquitin-activating enzyme]-S-ubiquitinyl-L-cysteine + [BMAL1]-L-lysine -> [E1 ubiquitin-activating enzyme]-L-cysteine + [BMAL1]-N6-monoubiquitinyl-L-lysine (mapping of the BMAL1-interacting domain in UBE2O); Homo sapiens [Chen 2018]
- [E1 ubiquitin-activating enzyme]-S-ubiquitinyl-L-cysteine + [Hippel-Lindau protein]-L-lysine -> [E1 ubiquitin-activating enzyme]-L-cysteine + [Hippel-Lindau protein]-N6-monoubiquitinyl-L-lysine; Homo sapiens [Lim 2016]

Substrates and products:
- E2-EPF ubiquitin carrier protein (UCP) possesses E3 ubiquitin ligase activity via its cysteine 118 residue. E2-EPF UCP elongates E3-independent polyubiquitin chains on the lysine residues of von Hippel-Lindau protein (pVHL) and its own lysine residues both in vitro and in vivo. The initiation of the ubiquitin reaction depends on not only Lys11 linkage but also the Lys6, Lys48 and Lys63 residues of ubiquitin, which are involved in polyubiquitin chain formation on UCP itself. UCP self-association occurred through the UBC domain, which also contributes to the interaction with pVHL. The polyubiquitin chains appears on the N-terminus of UCP in vivo, which indicates that the N-terminus of UCP contains target lysines for polyubiquitination. The Lys76 residue of UCP is the most critical site for auto-ubiquitination, whereas the polyubiquitin chain formation on pVHL occurrs on all three of its lysines (Lys159, Lys171 and Lys196). Polyubiquitin chain formation requires the coordination of Cys95 and Cys118 between two interacting molecules. The mechanism of the polyubiquitin chain reaction of UCP may involve the transfer of ubiquitin from Cys95 to Cys118 by trans-thiolation, with polyubiquitin chains forming at Cys118 by reversible thioester bonding. The polyubiquitin chains are then moved to the lysine residues of the substrate by irreversible isopeptide bonding. During the elongation of the ubiquitin chain, an active Cys118 residue is required in both parts of UCP, namely, the catalytic enzyme and the substrate; Homo sapiens [Lim 2016]
- E3-independent ubiquitination by Ube2K produces unanchored but also Ube2K-linked polyubiquitins through thioester and isopeptide bonds. E3-independent assembly of polyubiquitins on the catalytic cysteine of Ube2K strongly supports the possibility of en bloc transfer for polyubiquitination. Different lengths of polyubiquitins are linked to different E2s through thioester bond. In vitro E3-independent ubiquitination by Ube2K simultaneously produces unanchored, isopeptde-linked, and thioester-linked polyubiquitin chains; Homo sapiens [Shin 2011]
- UBE2O is an E2/E3 hybrid enzyme and exhibits both the E2 and E3 activities. UBE2O performs monoubiquitination, multi-monoubiquitination, and polyubiquitination of different substrates, mechanisms, overview. A consensus sequence analysis of the UBE2O-mediated ubiquitination sites discovers the VLI patch-containing bipartite NLS as the putative UBE2O recognition sequence; Homo sapiens [Ullah 2019]
- beta-lactoglobulin and reduced carboxymethylated bovine serum albumin rcmBSA are not conjugates; Oryctolagus cuniculus [Klemperer 1989]
- isoform UbcH10 does not preassemble polyubiquitin chains on its acitve site cysteine; Homo sapiens [Shin 2011]
- polyubiquitin chain formation catalyzed by E2 enzymes, in the absence of an E3 protein and a target protein substrate; product: a thiol ester-linked ubiquitin to the E2 active site is an intermediate in any polyubiquination reactions; Homo sapiens [David 2010]
- the presence of ubiquitin-binding domains (UBDs) allows the ubiquitination of host proteins independently of E3 ligases. UBDs of different types, including ubiquitin-interacting motif UIM, ubiquitin-associated domain UBM, and ubiquitin-binding zinc finger domain UBZ, can directly cooperate with ubiquitin-charged E2 enzymes to promote monoubiquitination. Ubiquitin-loaded E2 and substrates interact in cells and E2 enzymes are essential for their monoubiquitination in vivo. This modification is mechanistically and functionally distinct from E3-mediated and growth factor-dependent monoubiquitination. The ability to transfer ubiquitin to a substrate is a common feature of all tested E2 enzymes. However, E2 enzymes show substrate specificity; Homo sapiens [Hoeller 2007]
- ubiquitin thiol ester forms of at least four of five E2s tested catalyze ubiquitin transfer to a number of small amines, in a reaction that does not require E3 enzyme, and only primary amines on primary carbons can serve as ubiquitin acceptors. E3-independent ubiquitin transfer to the small, basic proteins histones H2A and H2B, and cytochrome c, is also observed; Homo sapiens [Pickart 1985]
- 2 N6-monoubiquitinyl-[Ubc1]-L-lysine -> N6-diubiquitinyl-[Ubc1]-L-lysine + [Ube2K]-L-lysine; Saccharomyces cerevisiae [Cook 2015]
- 2 N6-monoubiquitinyl-[Ube2K]-L-lysine -> N6-diubiquitinyl-[Ube2K]-L-lysine + [Ube2K]-L-lysine; Homo sapiens [Cook 2015]
- [E1 ubiquitin-activating enzyme]-S-ubiquitinyl-L-cysteine + [AMPKalpha2]-L-lysine48 -> [E1 ubiquitin-activating enzyme]-L-cysteine + [AMPKalpha2 ]-N6-monoubiquitinyl-L-lysine48 (polyubiquitination of AMPKalpha2); Homo sapiens [Ullah 2019]
- [E1 ubiquitin-activating enzyme]-S-ubiquitinyl-L-cysteine + [BMAL1]-L-lysine -> [E1 ubiquitin-activating enzyme]-L-cysteine + [BMAL1]-N6-monoubiquitinyl-L-lysine (polyubiquitination of BMAL1); Homo sapiens [Ullah 2019]
- [E1 ubiquitin-activating enzyme]-S-ubiquitinyl-L-cysteine + [BMAL1]-L-lysine -> [E1 ubiquitin-activating enzyme]-L-cysteine + [BMAL1]-N6-monoubiquitinyl-L-lysine (polyubiquitination of hydrocarbon receptor nuclear translocator-like protein 1 (Arntl or Bmal1). The critical Cys residue in the CR2 domain of UBE2O is responsible for BMAL1 ubiquitination); Homo sapiens [Chen 2018]
- [E1 ubiquitin-activating enzyme]-S-ubiquitinyl-L-cysteine + [c-Maf]-L-lysine -> [E1 ubiquitin-activating enzyme]-L-cysteine + [acceptor c-Maf]-N6-monoubiquitinyl-L-lysine (polyubiquitination of o-Maf); Homo sapiens [Ullah 2019]
- [E1 ubiquitin-activating enzyme]-S-ubiquitinyl-L-cysteine + [Hippel-Lindau protein]-L-lysine -> [E1 ubiquitin-activating enzyme]-L-cysteine + [Hippel-Lindau protein]-N6-monoubiquitinyl-L-lysine (the polyubiquitin chain formation on Hippel-Lindau protein (pVHL) occurrs on all three of its lysines (Lys159, Lys171 and Lys196)); Homo sapiens [Lim 2016]
- [E1 ubiquitin-activating enzyme]-S-ubiquitinyl-L-cysteine + [MLL protein]-L-lysine -> [E1 ubiquitin-activating enzyme]-L-cysteine + [MLL protein]-N6-monoubiquitinyl-L-lysine (polyubiquitination of protein MLL); Homo sapiens [Ullah 2019]
- [E1 ubiquitin-activating enzyme]-S-ubiquitinyl-L-cysteine + [SMAD6]-L-lysine -> [E1 ubiquitin-activating enzyme]-L-cysteine + [SMAD6]-N6-monoubiquitinyl-L-lysine (monoubiquitination of SMAD6); Homo sapiens [Ullah 2019]
- [E1 ubiquitin-activating enzyme]-S-ubiquitinyl-L-cysteine + [TRAF6]-L-lysine63 -> [E1 ubiquitin-activating enzyme]-L-cysteine + [TRAF6]-N6-monoubiquitinyl-L-lysine63 (polyubiquitination of TRAF6 K63); Homo sapiens [Ullah 2019]
- [ubiquitin-carrier protein E2]-S-ubiquitinyl-L-cysteine + [alpha-casein]-L-lysine -> [ubiquitin-carrier protein E2]-L-cysteine + [alpha-casein]-N6-ubiquitinyl-L-lysine (42% relative activity compared to cytochrome c as substrate); Oryctolagus cuniculus [Klemperer 1989]
- [ubiquitin-carrier protein E2]-S-ubiquitinyl-L-cysteine + [alpha-lactalbumin]-L-lysine -> [ubiquitin-carrier protein E2]-L-cysteine + [alpha-lactalbumin]-N6-ubiquitinyl-L-lysine (12% with human and 15% with bovine alpha-lactalbumin, relative activity compared to cytochrome c as substrate); Oryctolagus cuniculus [Klemperer 1989]
- [ubiquitin-carrier protein E2]-S-ubiquitinyl-L-cysteine + [cytochrome c]-L-lysine -> [ubiquitin-carrier protein E2]-L-cysteine + [cytochrome c]-N6-ubiquitinyl-L-lysine (yeast cytochrome c, ubiquitin from human blood); Oryctolagus cuniculus [Klemperer 1989]
- [ubiquitin-carrier protein E2]-S-ubiquitinyl-L-cysteine + [histone H3]-L-lysine -> [ubiquitin-carrier protein E2]-L-cysteine + [histone H3]-N6-ubiquitinyl-L-lysine; Oryctolagus cuniculus [Klemperer 1989]
- [ubiquitin-carrier protein E2]-S-ubiquitinyl-L-cysteine + [lysozyme]-L-lysine -> [ubiquitin-carrier protein E2]-L-cysteine + [lysozyme]-N6-ubiquitinyl-L-lysine (5% relative activity compared to cytochrome c as substrate); Oryctolagus cuniculus [Klemperer 1989]
- [ubiquitin-carrier protein UbcH2]-S-ubiquitinyl-L-cysteine + [Eps15]-L-lysine -> [ubiquitin-carrier protein UbcH2]-L-cysteine + [Eps15]-N6-ubiquitinyl-L-lysine (substrate protein Eps15 contains two C-terminal ubiquitin-interacting motifs. It is potently ubiquitinated by UbcH5 isoforms and less well by UbcH2 and UbcH6); Homo sapiens [Hoeller 2007]
- [ubiquitin-carrier protein UbcH2]-S-ubiquitinyl-L-cysteine + [Pol k]-L-lysine -> [ubiquitin-carrier protein UbcH2]-L-cysteine + [Pol k]-N6-ubiquitinyl-L-lysine (substrate protein Pol k contains two C-terminal ubiquitin-binding zinc finger domains. It is ubiquitinated by UbcH2, UbcH5 isoforms and UbcH6); Homo sapiens [Hoeller 2007]
- [ubiquitin-carrier protein UbcH5]-S-ubiquitinyl-L-cysteine + [Eps15]-L-lysine -> [ubiquitin-carrier protein UbcH5]-L-cysteine + [Eps15]-N6-ubiquitinyl-L-lysine (substrate protein Eps15 contains two C-terminal ubiquitin-interacting motifs. It is potently ubiquitinated by UbcH5 isoforms and less well by UbcH2 and UbcH6); Homo sapiens [Hoeller 2007]
- [ubiquitin-carrier protein UbcH5]-S-ubiquitinyl-L-cysteine + [Pol k]-L-lysine -> [ubiquitin-carrier protein UbcH5]-L-cysteine + [Pol k]-N6-ubiquitinyl-L-lysine (substrate protein Pol k contains two C-terminal ubiquitin-binding zinc finger domains. It is ubiquitinated by UbcH2, UbcH5 isoforms and UbcH6); Homo sapiens [Hoeller 2007]
- [ubiquitin-carrier protein UbcH5]-S-ubiquitinyl-L-cysteine + [Pol tau]-L-lysine -> [ubiquitin-carrier protein UbcH5]-L-cysteine + [Pol tau]-N6-ubiquitinyl-L-lysine (substrate protein Pol tau contains two C-terminal ubiquitin-associated domains. It is ubiquitinated by all E2 isoforms tested); Homo sapiens [Hoeller 2007]
- [ubiquitin-carrier protein UbcH5A]-S-ubiquitinyl-L-cysteine + [Stam2]-L-lysine -> [ubiquitin-carrier protein UbcH5A]-L-cysteine + [Stam6]-N6-ubiquitinyl-L-lysine (substrate protein Stam2 contains a N-terminal ubiquitin-interacting motif and VHS domain, it is most strongly ubiquitinated by E2 isoform UbcH5A); Homo sapiens [Hoeller 2007]
- [ubiquitin-carrier protein UbcH6]-S-ubiquitinyl-L-cysteine + [Eps15]-L-lysine -> [ubiquitin-carrier protein UbcH6]-L-cysteine + [Eps15]-N6-ubiquitinyl-L-lysine (substrate protein Eps15 contains two C-terminal ubiquitin-interacting motifs. It is potently ubiquitinated by UbcH5 isoforms and less well by UbcH2 and UbcH6); Homo sapiens [Hoeller 2007]
- [ubiquitin-carrier protein UbcH6]-S-ubiquitinyl-L-cysteine + [Pol k]-L-lysine -> [ubiquitin-carrier protein UbcH6]-L-cysteine + [Pol k]-N6-ubiquitinyl-L-lysine (substrate protein Pol k contains two C-terminal ubiquitin-binding zinc finger domains. It is ubiquitinated by UbcH2, UbcH5 isoforms and UbcH6); Homo sapiens [Hoeller 2007]
- S-ubiquitinyl-[E1 ubiquitin-activating enzyme]-L-cysteine + [cytochrome c]-L-lysine -> [E1 ubiquitin-activating enzyme]-L-cysteine + N6-monoubiquitinyl-[cytochrome c]-L-lysine lysine (product: approximate relative activities as ubiquitin acceptors are: histones H2A:H2B:cytochrome c 1:0.5:0.2); Homo sapiens [Pickart 1985]
- S-ubiquitinyl-[E1 ubiquitin-activating enzyme]-L-cysteine + [E2 enzyme CDC34]-L-lysine -> [E1 ubiquitin-activating enzyme]-L-cysteine + N6-monoubiquitinyl-[E2 enzyme CDC34]-L-lysine (product: CDC34 mutants differ in the extent of multiubiquitination they catalyze during an autoubiquitination reaction); Saccharomyces cerevisiae [Pitluk 1995]
- S-ubiquitinyl-[E1 ubiquitin-activating enzyme]-L-cysteine + [histone H1]-L-lysine -> [E1 ubiquitin-activating enzyme]-L-cysteine + N6-monoubiquitinyl-[histone H1]-L-lysine (product: significant rates of processive multiple ubiquitination of calf thymus H1 are catalyzed by E2 enzymes of 14 kDa, 20 kDa, and 32 kDa); Oryctolagus cuniculus [Haas 1988]
- S-ubiquitinyl-[E1 ubiquitin-activating enzyme]-L-cysteine + [histone H2A]-L-lysine -> [E1 ubiquitin-activating enzyme]-L-cysteine + N6-monoubiquitinyl-[histone H2A]-L-lysine (product: approximate relative activities as ubiquitin acceptors are: histones H2A:H2B:cytochrome c 1:0.5:0.2); Homo sapiens [Pickart 1985]
- S-ubiquitinyl-[E1 ubiquitin-activating enzyme]-L-cysteine + [histone H2A]-L-lysine -> [E1 ubiquitin-activating enzyme]-L-cysteine + N6-monoubiquitinyl-[histone H2A]-L-lysine (product: reaction does not require additional factors such as E3 enzyme but depends on the E1 and ATP); Clonorchis sinensis [Song 2004]
- S-ubiquitinyl-[E1 ubiquitin-activating enzyme]-L-cysteine + [histone H2A]-L-lysine -> [E1 ubiquitin-activating enzyme]-L-cysteine + N6-monoubiquitinyl-[histone H2A]-L-lysine (product: significant rates of nonprocessive core histone monoubiquitination are catalyzed by E2 enzymes of 14 kDa, 20 kDa, and 32 kDa); Oryctolagus cuniculus [Haas 1988]
- S-ubiquitinyl-[E1 ubiquitin-activating enzyme]-L-cysteine + [histone H2B]-L-lysine -> [E1 ubiquitin-activating enzyme]-L-cysteine + N6-monoubiquitinyl-[histone H2B]-L-lysine (product: isoform CDC34 mutant proteins expressed in Escherichia coli display E3-independent ubiquitin-conjugating activity); Saccharomyces cerevisiae [Pitluk 1995]
- S-ubiquitinyl-[E1 ubiquitin-activating enzyme]-L-cysteine + [histone H2B]-L-lysine -> [E1 ubiquitin-activating enzyme]-L-cysteine + N6-monoubiquitinyl-[histone H2B]-L-lysine (product: significant rates of nonprocessive core histone monoubiquitination are catalyzed by E2 enzymes of 14 kDa, 20 kDa, and 32 kDa); Oryctolagus cuniculus [Haas 1988]
- S-ubiquitinyl-[E1 ubiquitin-activating enzyme]-L-cysteine + [histone H2B]-L-lysine -> [E1 ubiquitin-activating enzyme]-L-cysteine + N6-monoubiquitinyl-[histone H2B]-L-lysine lysine (product: approximate relative activities as ubiquitin acceptors are: histones H2A:H2B:cytochrome c 1:0.5:0.2); Homo sapiens [Pickart 1985]
- S-ubiquitinyl-[E1 ubiquitin-activating enzyme]-L-cysteine + [histone H3]-L-lysine -> [E1 ubiquitin-activating enzyme]-L-cysteine + N6-monoubiquitinyl-[histone H3]-L-lysine (product: significant rates of nonprocessive core histone monoubiquitination are catalyzed by E2 enzymes of 14 kDa, 20 kDa, and 32 kDa); Oryctolagus cuniculus [Haas 1988]
- S-ubiquitinyl-[E1 ubiquitin-activating enzyme]-L-cysteine + [histone H4]-L-lysine -> [E1 ubiquitin-activating enzyme]-L-cysteine + N6-monoubiquitinyl-[histone H4]-L-lysine (product: significant rates of nonprocessive core histone monoubiquitination are catalyzed by E2 enzymes of 14 kDa, 20 kDa, and 32 kDa); Oryctolagus cuniculus [Haas 1988]
- S-ubiquitinyl-[E1 ubiquitin-activating enzyme]-L-cysteine + L-lysine -> [E1 ubiquitin-activating enzyme]-L-cysteine + N6-monoubiquitinyl-L-lysine; Homo sapiens [Pickart 1985]
- S-ubiquitinyl-[E1 ubiquitin-activating enzyme]-L-cysteine + N6-(ubiquitin)n-[E2 enzyme CDC34]-L-lysine -> [E1 ubiquitin-activating enzyme]-L-cysteine + N6-(ubiquitin)(n+1)-[E2 enzyme CDC34]-L-lysine (product: CDC34 mutants differ in the extent of multiubiquitination they catalyze during an autoubiquitination reaction); Saccharomyces cerevisiae [Pitluk 1995]
- S-ubiquitinyl-[E1 ubiquitin-activating enzyme]-L-cysteine + N6-(ubiquitin)n-[histone H2A]-L-lysine -> [E1 ubiquitin-activating enzyme]-L-cysteine + N6-(ubiquitin)(n+1)-[histone H2A]-L-lysine (product: reaction does not require additional factors such as E3 enzyme but depends on the E1 and ATP); Clonorchis sinensis [Song 2004]
- S-ubiquitinyl-[E1 ubiquitin-activating enzyme]-L-cysteine + S-(ubiquitin)n-Ube2g2-L-cysteine -> [E1 ubiquitin-activating enzyme]-L-cysteine + S-(ubiquitin)(n+1)-Ube2g2-L-cysteine (product: short chains of polyubiquitins can be linked bonds to E2 enzyme Ube2g2); Homo sapiens [Shin 2011]
- S-ubiquitinyl-[E1 ubiquitin-activating enzyme]-L-cysteine + S-(ubiquitin)n-Ube2K-L-cysteine -> [E1 ubiquitin-activating enzyme]-L-cysteine + S-(ubiquitin)(n+1)-Ube2K-L-cysteine (product: longer chains of polyubiquitins can be linked bonds to E2 enzyme Ube2K. Ubiquitin chains are assembled on the active site cysteine of Ube2K through thioester bond); Homo sapiens [Shin 2011]
- S-ubiquitinyl-[E1 ubiquitin-activating enzyme]-L-cysteine + UbcH10-L-cysteine -> [E1 ubiquitin-activating enzyme]-L-cysteine + S-monoubiquitinyl-UbcH10-L-cysteine; Homo sapiens [Shin 2011]
- S-ubiquitinyl-[E1 ubiquitin-activating enzyme]-L-cysteine + Ube2g2-L-cysteine -> [E1 ubiquitin-activating enzyme]-L-cysteine + S-monoubiquitinyl-Ube2g2-L-cysteine; Homo sapiens [Shin 2011]
- S-ubiquitinyl-[E1 ubiquitin-activating enzyme]-L-cysteine + Ube2K-L-cysteine -> [E1 ubiquitin-activating enzyme]-L-cysteine + S-monoubiquitinyl-Ube2K-L-cysteine; Homo sapiens [Shin 2011]

References:
[Klemperer 1989] Klemperer, N.S.; Berleth, E.S.; Pickart, C.M. A novel, arsenite-sensitive E2 of the ubiquitin pathway: purification and properties (1989), Biochemistry, 11, 6035-6042.
[David 2010] David, Y.; Ziv, T.; Admon, A.; Navon, A. The E2 ubiquitin-conjugating enzymes direct polyubiquitination to preferred lysines (2010), J. Biol. Chem., 285, 8595-8604.
[Hoeller 2007] Hoeller, D.; Hecker, C.M.; Wagner, S.; Rogov, V.; Doetsch, V.; Dikic, I. E3-independent monoubiquitination of ubiquitin-binding proteins (2007), Mol. Cell, 26, 891-898.
[Shin 2011] Shin, D.Y.; Lee, H.; Park, E.S.; Yoo, Y.J. Assembly of different length of polyubiquitins on the catalytic cysteine of E2 enzymes without E3 ligase; a novel application of non-reduced/reduced 2-dimensional electrophoresis (2011), FEBS Lett., 585, 3959-3963.
[Pickart 1985] Pickart, C.M.; Rose, I.A. Functional heterogeneity of ubiquitin carrier proteins (1985), J. Biol. Chem., 260, 1573-1581.
[Haas 1988] Haas, A.L.; Bright, P.M.; Jackson, V.E. Functional diversity among putative E2 isozymes in the mechanism of ubiquitin-histone ligation (1988), J. Biol. Chem., 263, 13268-13275.
[Pitluk 1995] Pitluk, Z.W.; McDonough, M.; Sangan, P.; Gonda, D.K. Novel CDC34 (UBC3) ubiquitin-conjugating enzyme mutants obtained by charge-to-alanine scanning mutagenesis (1995), Mol. Cell. Biol., 15, 1210-1219.
[Song 2004] Song, L.; Chen, S.; Yu, X.; Wu, Z.; Xu, J.; Yang, G.; Zheng, N.; Hu, X.; Guo, L.; Dai, J.; Xu, J.; Ji, C.; Gu, S.; Ying, K. Molecular cloning and characterization of cDNA encoding a ubiquitin-conjugating enzyme from Clonorchis sinensis (2004), Parasitol. Res., 94, 227-232.
[Cook 2015] Cook, B.W.; Barber, K.R.; Shilton, B.H.; Shaw, G.S. The HIP2-ubiquitin conjugate forms a non-compact monomeric thioester during di-ubiquitin synthesis (2015), PLoS ONE, 10, e0120318.
[Ullah 2019] Ullah, K.; Zubia, E.; Narayan, M.; Yang, J.; Xu, G. Diverse roles of the E2/E3 hybrid enzyme UBE2O in the regulation of protein ubiquitination, cellular functions, and disease onset (2019), FEBS J., 286, 2018-2034 .
[Chen 2018] Chen, S.; Yang, J.; Zhang, Y.; Duan, C.; Liu, Q.; Huang, Z.; Xu, Y.; Zhou, L.; Xu, G. Ubiquitin-conjugating enzyme UBE2O regulates cellular clock function by promoting the degradation of the transcription factor BMAL1 (2018), J. Biol. Chem., 293, 11296-11309 .
[Lim 2016] Lim, J.; Shin, H.; Chung, K.; Kim, N.; Kim, J.; Jung, H.; Im, D.; Jung, C. E2-EPF UCP possesses E3 ubiquitin ligase activity via its cysteine 118 residue (2016), PLoS ONE, 11, e0163710 .